Organism: Pyrobaculum aerophilum (strain ATCC 51768 / DSM 7523 / JCM 9630 / CIP 104966 / NBRC 100827 / IM2)

Sub-pathway: S-adenosylmethioninamine from S-adenosyl-L-methionine
Step 1 of 1: S-adenosylmethionine decarboxylase proenzyme, gene speH (PAE1490), UniProt Q8ZX33, EC 4.1.1.50
  S-adenosyl-L-methionine + H(+) = S-adenosyl 3-(methylsulfanyl)propylamine + CO2 [RHEA:15981]
  Cofactors: pyruvate
  Function: Catalyzes the decarboxylation of S-adenosylmethionine to S-adenosylmethioninamine (dcAdoMet), the propylamine donor required for the synthesis of the polyamines spermine and spermidine from the diamine putrescine.
  Evidence for the pathway: by sequence model

Pathway: S-adenosylmethioninamine biosynthesis (amine and polyamine biosynthesis) in Pyrobaculum aerophilum (strain ATCC 51768 / DSM 7523 / JCM 9630 / CIP 104966 / NBRC 100827 / IM2).
